Alkanesulfonate monooxygenase (ssuD, PA3444); also called FMNH2-dependent aliphatic sulfonate monooxygenase, Sulfate starvation-induced protein 6, SSI6

Organism: Pseudomonas aeruginosa PAO1
General function: oxidation-reduction process
Specific function: alkanesulfonate monooxygenase activity, oxidoreductase activity, acting on paired donors, with incorporation or reduction of molecular oxygen

Reactions:
An alkanesufonate (R-CH(2)-SO(3)H) + FMNH(2) + Oxygen => an aldehyde (R-CHO) + Flavin Mononucleotide + Sulfite + Water

Metabolites:
ethanesulfonate; isethionate; 3-(N-morpholino)propanesulfonate; Acetaldehyde; Aldehyde; Alkanesulfonate; Betaine aldehyde; Butanal; Butanesulfonate; Ethanesulfonate; Flavin Mononucleotide; FMNH; FMNH(2); FMNH2; Formaldehyde; Glycolaldehyde; Glyoxylic acid; Hydrogen ion; Isethionic acid; Methanesulfonate; Oxygen; Sulfite; Sulfoacetate; Water

Gene Ontology:
Function: alkanesulfonate monooxygenase activity; oxidoreductase activity, acting on paired donors, with incorporation or reduction of molecular oxygen
Process: oxidation-reduction process